MNXR129938: reaction in the MetaNetX namespace

Reaction: SSKQ-N-(2,4-dinitrophenyl)ethylenediamine (MNXM162280) + 2-Aminobenzoyl-KWR (MNXM165802) = 2-Aminobenzoyl-KWRSSKQ-N-(2,4-dinitrophenyl)ethylenediamine (MNXM165803) + H2O (WATER)
Not balanced or not checked.
Compounds:
- SSKQ-N-(2,4-dinitrophenyl)ethylenediamine (MNXM162280; sabiorkM:25604)
- 2-Aminobenzoyl-KWR (MNXM165802; sabiorkM:25573)
- 2-Aminobenzoyl-KWRSSKQ-N-(2,4-dinitrophenyl)ethylenediamine (MNXM165803; sabiorkM:25714)
- H2O (WATER; mnx:WATER), H2O, charge 0, SMILES [H]O[H]
EC numbers: 3.4.21

The same reaction in each source database:
- SABIO-RK 10673: H2O + 2-Aminobenzoyl-KWRSSKQ-N-(2,4-dinitrophenyl)ethylenediamine = 2-Aminobenzoyl-KWR + SSKQ-N-(2,4-dinitrophenyl)ethylenediamine
